# The G-protein-coupled receptor (GPCR) Family (TC 9.A.14) (part 4 of 4)

Transporter Classification Database family. Class 9: Incompletely Characterized Transport Systems; subclass 9.A: Recognized transporters of unknown biochemical mechanism. Superfamily: Transporter-Opsin-G protein-coupled receptor (TOG) Superfamily. 217 transport systems.

9.A.14.13.46  P2Y purinoceptor 14, P2RY14, of 338 aas and 7 TMSs, a drug target for inflammation and immune responses. The mode of activation of purinergic receptors and insight into the carbohydrate drug development for GPCRs have been examined (Zhao et al. 2023).
  Example: P2RY14 of Homo sapiens
  Protein: P2RY14 (Q15391) - P2Y purinoceptor 14 - Homo sapiens (Human) - 7 TMS - Cell membrane / Multi-pass membrane protein

9.A.14.13.47  Free fatty acid receptor 2, FFAR2, of 330 aas and 7 TMSs. It is a G protein-coupled receptor that is activated by a major product of dietary fiber digestion, the short chain fatty acids (SCFAs), and that plays a role in the regulation of whole-body energy homeostasis and in intestinal immunity.
  Example: FFAR2 of Homo sapiens
  Protein: FFAR2 (O15552) - Free fatty acid receptor 2 - Homo sapiens (Human) - 7 TMS - Cell membrane / Multi-pass membrane protein

9.A.14.13.48  Free fatty acid receptor 3 (FFAR3) of 346 aas and 7 TMSs. This protein is similar to FFAR2 in sequence and function (see 9.A.14.131.47). The short chain fatty acids acetate, propionate and butyrate are produced primarily by the gut microbiome that metabolizes dietary fibers. SCFAs serve as a source of energy but also act as signaling molecules.
  Example: FFAR3 of Homo sapiens
  Protein: FFAR3 (O14843) - Free fatty acid receptor 3 - Homo sapiens (Human) - 7 TMS - Cell membrane / Multi-pass membrane protein

9.A.14.13.49  Ovarian cancer G-protein coupled receptor, OGR1 or GPR68 of 465 aas and 7 TMSs. Proton-sensing receptor involved in pH homeostasis. It may represent an osteoblastic pH sensor regulating cell-mediated responses to acidosis in bone. It also mediates its action by association with G proteins that stimulate inositol phosphate (IP) production or Ca2+ mobilization. The receptor is almost silent at pH 7.8 but fully activated at pH 6.8, and it also functions as a metastasis suppressor gene in prostate cancer (Ludwig et al. 2003). Functional expression of the proton sensors ASIC1a, TMEM206, and OGR1 together with BKCa channels is associated with cell volume changes and cell death (Pissas et al. 2024).
  Example: OGR1 of Homo sapiens
  Substrates: hydron
  Protein: GPR68 (Q15743) - G protein-coupled receptor 68 - Homo sapiens (Human) - 7 TMS - Cell membrane / Multi-pass membrane protein

9.A.14.13.50  Pentatricopeptide repeat-containing protein OGR1, mitochondrial, of 587 aas and 2 or more TMSs. It is involved in multiple site RNA editing events in mitochondria, and is essential for C-to-U RNA editing at seven specific sites of nad2, nad4, cox2, cox3 and ccmC transcripts, all coding for proteins involved in the mitochondrial electron transport chain coupled to ATP generation. It is required for normal growth and development (Kim et al. 2009). Functional expression of the proton sensors ASIC1a, TMEM206, and OGR1 together with BKCa channels is associated with cell volume changes and cell death (Pissas et al. 2024).
  Example: OGR1 of Oryza sativa subsp. japonica (Rice)
  Substrates: hydron
  Protein: OGR1 (B8YEK4) - Pentatricopeptide repeat-containing protein OGR1, mitochondrial - Oryza sativa subsp. japonica (Rice) - 1 TMS - Mitochondrion

9.A.14.13.51  
  Protein: CXCR1 (P25024) - C-X-C chemokine receptor type 1 - Homo sapiens (Human)

9.A.14.14.1  Probable G-protein coupled receptor Mth-like 10
  Example: Probable G-protein coupled receptor Mth-like 10 of Drosophila melanogaster (Q9W0R5) [Animals]
  Protein: mthl10 (Q9W0R5) - Probable G protein-coupled receptor Mth-like 10 - Drosophila melanogaster (Fruit fly) - 8 TMS - Cell membrane / Multi-pass membrane protein
  PMIDs: 10731132, 12537572, 12694290, 10908591
  Pfam: PF00002, PF06652

9.A.14.14.2  Methuselah (Mth) G-protein receptor. Involved in biological aging and stress responses. Essential for adult survival. Required in the presynaptic motor neuron to up-regulate neurotransmitter exocytosis at larval glutamatergic neuromuscular junctions. Regulates a step associated with docking and clustering of vesicles at release sites.
  Example: Methusalah of Drosophila melanogaster [Animals]
  Protein: mth (O97148) - G protein-coupled receptor Mth - Drosophila melanogaster (Fruit fly) - 7 TMS - Cell membrane / Multi-pass membrane protein
  Structures: 1FJR, 2PZX

9.A.14.15.1  Gamma-aminobutyric acid type B receptor subunit 2
  Example: Gamma-aminobutyric acid type B receptor subunit 2 of Homo sapiens (O75899) [Animals]
  Protein: GABBR2 (O75899) - Gamma-aminobutyric acid type B receptor subunit 2 - Homo sapiens (Human) - 8 TMS - Cell membrane / Multi-pass membrane protein
  Structures: 4F11, 4F12, 4MQE, 4MQF, 4MR7, 4MR8, 4MR9, 4MRM, 4MS1, 4MS3, 4MS4, 4PAS, 6M8R, 6OCP, 6UO8, 6UO9, 6UOA, 6VJM, 6W2X, 6WIV, 7C7Q, 7C7S
  PMIDs: 9872316, 10087195, 10328880, 10727622, 15164053, 15489334, 10075644, 10773016, 15822905
  Pfam: PF00003, PF01094

9.A.14.15.2  Probable G-protein coupled receptor CG31760
  Example: CG31760 of Drosophila melanogaster [Animals]
  Protein: CG31760 (Q9VKA4) - Probable G protein-coupled receptor CG31760 - Drosophila melanogaster (Fruit fly) - 6 TMS - Cell membrane / Multi-pass membrane protein
  PMIDs: 10731132, 12537572, 12537569, 17372656
  Pfam: PF00003

9.A.14.15.3  Metabolomic GABA-B receptor, GrlE or GluPR, of 816 aas and 7 TMSs. May be involved in the early development of cAMP sensing and subsequent chemotactic responses. It is the receptor for GABA and glutamate, leading respectively to the induction or inhibition of SDF-2 formation (Anjard and Loomis 2006; Prabhu et al. 2007).
  Example: GrlE of Dictyostelium discoideum (Slime mold)
  Protein: grlE (Q54ET0) - Metabotropic glutamate receptor-like protein E - Dictyostelium discoideum (Social amoeba) - 7 TMS - Membrane / Multi-pass membrane protein

9.A.14.15.4  Metabolomic GABAB receptor (GABABR, GPR156, GABABL, PGR28) of 814 aas and 7 N-terminal TMSs in a 4 + 3 TMS arrangement. It plays a role in idiopathic pulmonary fibrosis (IPF), a rare persistent lung disorder that actuates scarring of lung tissues, making breathing difficult (Mishra et al. 2021).
  Example: GABAB receptor of Homo sapiens
  Protein: GPR156 (Q8NFN8) - Probable G protein-coupled receptor 156 - Homo sapiens (Human) - 7 TMS - Cell membrane / Multi-pass membrane protein

9.A.14.15.5  Metabotropic glycine receptor, GPR158 (mGlyR), of 1215 aas and 8 or 9 TMSs in a 1 (N-terminal) + 7 (residues 420 - 660). possibly with one more at about residue 345. It acts by altering the concentration of cAMP. Glycine is recognized by aCachedomain in GlyR to regulate the activities of cartical neurons (Laboute et al. 2023).
  Example: GPR158 of Homo sapiens
  Protein: GPR158 (Q5T848) - Metabotropic glycine receptor - Homo sapiens (Human) - 8 TMS - Cell membrane / Multi-pass membrane protein

9.A.14.15.6  Probable G-protein coupled receptor 179, GPR179, of 2367 aas and 7 TMSs, possibly with one additional TMS at the N-terminus of the protein. The Cryo-EM structure of human class C orphan GPCR GPR179 is involved in visual processing (Yun et al. 2024). GPR179, an orphan class C GPCR, is expressed at the dendritic tips of ON-bipolar cells in the retina. It plays a pivotal role in the initial synaptic transmission of visual signals from photoreceptors, and its deficiency is known to be the cause of complete congenital stationary night blindness. The transmembrane domain (TMD) of GPR179 forms a homodimer through the TM1/7 interface with a single inter-protomer disulfide bond, adopting a noncanonical dimerization mode. The TMD dimer exhibits architecture well-suited for the highly curved membrane of the dendritic tip and distinct from the flat membrane arrangement observed in other class C GPCR dimers. This structure reveals unique structural features of GPR179 TMD, setting it apart from other class C GPCRs. These findings provide a foundation for understanding signal transduction through GPR179 in visual processing and offers insights into the underlying causes of ocular diseases (Yun et al. 2024).
  Example: GPR179 of Homo sapiens
  Protein: GPR179 (Q6PRD1) - Probable G protein-coupled receptor 179 - Homo sapiens (Human) - 7 TMS - Cell membrane / Multi-pass membrane protein

9.A.14.16.1  Frizzled-1, FZD1 of 647 aas and 8 to 11 TMSs with 1 - 4 TMSs near the N-terminus, and 7 TMSs near the C-terminus. Receptor for Wnt proteins. Most of frizzled receptors are coupled to the beta-catenin canonical signaling pathway, which leads to the activation of disheveled proteins, inhibition of GSK-3 kinase, nuclear accumulation of beta-catenin and activation of Wnt target genes. A second signaling pathway involving PKC and calcium fluxes has been seen for some family members. Association of Frizzled-6 from Drosophila melanogaster with CELSR1 (see TC# 9.A.14.6.4) is important, enabling efficient Frizzled-6 delivery to the cell surface, providing a quality-control mechanism that ensures appropriate stoichiometry of these two planar cell polarity (PCP) proteins at cell boundaries (Tang et al. 2020).
  Example: FZD1 of Homo sapiens [Animals]
  Protein: FZD1 (Q9UP38) - Frizzled-1 - Homo sapiens (Human) - 8 TMS - Membrane / Multi-pass membrane protein

9.A.14.16.2  Frizzled-2, Fe2 of 694 aas and 7 TMSs. Receptor for Wnt proteins. Most frizzled receptors are coupled to the beta-catenin canonical signaling pathway, which leads to the activation of disheveled proteins, inhibition of GSK-3 kinase, nuclear accumulation of beta-catenin and activation of Wnt target genes. A second signaling pathway involving PKC and calcium fluxes has been seen for some family members, but it is not yet clear if it represents a distinct pathway or can be integrated in the canonical pathway, as PKC seems to be required for Wnt-mediated inactivation of GSK-3 kinase. Both pathways seem to involve interactions with G-proteins. Required to coordinate the cytoskeletons of epidermal cells to produce a parallel array of cuticular hairs and bristles (Hsieh et al. 1999).
  Example: Fr2 of Drosophila melanogaster (Fruit fly) [Animals]
  Protein: fz2 (Q9VVX3) - Frizzled-2 - Drosophila melanogaster (Fruit fly) - 7 TMS - Cell membrane / Multi-pass membrane protein

9.A.14.16.3  Frizzled 6, FZD6 of 712 aas and 7 TMSs. FZD6 functions in multiple signal transduction pathways, for example, as a receptor in Wnt/planar cell polarity (PCP) signaling pathway for polarized cell migration and organ morphogenesis. Mutations in FZD6 have been identified in a variety of tumors (Zou et al. 2017). Sfz6 mRNA is ubiquitously expressed, being highest in kidney and heart, and moderate in jejunum, ileum, colon, liver, and spleen.In the jejunum, FZD6 protein is more prevalent in the villus than in the crypt cells (Zou et al. 2017). FZD6 forms dimers, whose association is regulated by WNT proteins, and dimer dissociation is crucial for FZD6 signaling (Petersen et al. 2017).
  Example: FZD6 of Sus scrofa (Pig)
  Protein: F1S0R5 - Frizzled class receptor 6 - Sus scrofa (Pig) - 7 TMS

9.A.14.16.4  G-protein homologue, Smoothed; Smo; Smoh, of 787 aas and 7 TMSs (Lum and Beachy 2004). It is regulated via the Hedgehog pathway by the RND-like protein, Patched1 ((PTCH1; TC# 2.A.6.6.13) (Myers et al. 2017). The cryoEM structure of SMO bound to Patched reveals that SMO has a channel open to the membrane as well as to the extracellular cysteine-rich domain (CRD). This domain, like that in Patched, is large enough to accomodate cholesterol, so SMO could be a transporter as well as a receptor (Sommer and Lemmon 2018; Qi et al. 2018). Sterols in an intramolecular channel of Smoothened mediate Hedgehog signaling (Qi et al. 2020). SMO, a class Frizzled G protein-coupled receptor (class F GPCR), transduces the Hedgehog signal across the cell membrane. Sterols can bind to its extracellular cysteine-rich domain (CRD) and to several sites in the seven transmembrane helices (7 TMSs) of SMO. Qi et al. 2020 determined the structures of SMO-Gi complexes bound to the synthetic SMO agonist (SAG) and to 24(S),25-epoxycholesterol (24(S),25-EC). A novel sterol-binding site in the extracellular extension of TMS6 was revealed to connect other sites in the 7-TMSs and CRD, forming an intramolecular sterol channel from the middle side of 7-TMSs to CRD. Additional structures of two gain-of-function variants, SMO(D384R) and SMO(G111C/I496C), showed that blocking the channel at its midpoints allows sterols to occupy the binding sites in 7-TMSs, thereby activating SMO. Thus, sterol transport through the core of SMO is a major regulator of SMO-mediated signaling. These observations show that like other 7 TMS GPCRs, SMO is capable of transport, in this case, transporting cholesterol (Qi et al. 2020). The regulatory activities of cellular lipids and sterols has been measured during Hedgehog signaling (Deshpande and Manglik 2022). The activation mechanism of class F GPCRs has been elucidated, and it shows that SMO's activation process rearranges the core TMSs to open a hydrophobic conduit for cholesterol transport (Bansal et al. 2023).
  Example: Smoothed of Homo sapiens
  Protein: SMO (Q99835) - Protein smoothened - Homo sapiens (Human) - 8 TMS
  Structures: 4JKV, 4N4W, 4O9R, 4QIM, 4QIN, 5L7D, 5L7I, 5V56, 5V57, 6OT0

9.A.14.16.5  Frizzled, Fz, of 468 aas and 7 TMSs, a receptor for Wnt proteins. Involved in transcriptional regulation of synapse development (Mathew et al. 2005). It is a target of insecticides (Audsley and Down 2015). Its targeting from the ER to the plasma membrane has been studied (Tang et al., 2020; PMID# 33516494).
  Example: Frizzled of Drosophila melanogaster (Fruit fly) [).]
  Protein: fz (P18537) - Frizzled - Drosophila melanogaster (Fruit fly) - 6 TMS - Cell membrane / Multi-pass membrane protein

9.A.14.16.6  Protein smoothened, Smo, of 1036 aas and 7 TMSs, fairly centrally located. Glycolysis regulates Hedgehog (Hh) signalling via the plasma membrane potential, and Smo regulates this signalling (Spannl et al. 2020). The regulatory activities of cellular lipids and sterols has been measured during Hedgehog signaling (Deshpande and Manglik 2022).
  Example: Smo of Drosophila melanogaster (Fruit fly)
  Protein: smo (P91682) - Protein smoothened - Drosophila melanogaster (Fruit fly) - 7 TMS - Cell membrane / Multi-pass membrane protein

9.A.14.16.7  Secreted frizzled-related protein 1, SFRP1, FRP-1, sFRP-1, secreted apoptosis-related protein 2, SARP-2 of 314 aas and 1 TMS. It is a potential target of oral squamous cell carcinoma (OSCC) (Chen et al. 2022). Highly expressed SFRP1 is associated with membrane potential and passive transmembrane transporter activity and is mainly enriched in calcium pathway and neuroactive ligand-receptor interactions (Chen et al. 2022). Thus, SFRP1 expression provides insight into the risk and prognostic stratification in OSCC. WTAP mediated m6A modification stabilizes PDIA3P1 and promotes tumor progression driven by histone lactylation in esophageal squamous cell carcinoma (ESCC) (Huang et al. 2025).
  Example: SFRP1 of Homo sapiens
  Protein: SFRP1 (Q8N474) - Secreted frizzled-related protein 1 - Homo sapiens (Human) - 1 TMS - Secreted

9.A.14.17.1  Taste receptor type 2 member 1, TAS2. Glutamate (bitter) taste receptor expressed in the tongue and palate epithelia.
  Example: TAS2 of Homo sapiens [Animals]
  Protein: TAS2R19 (P59542) - Taste receptor type 2 member 19 - Homo sapiens (Human) - 7 TMS - Membrane / Multi-pass membrane protein

9.A.14.17.2  Taste receptor type 2 member 4 of 299 aas and 7 TMSs, TAS2R4.
  Example: TAS2R4 of Homo sapiens
  Protein: A1L485 - Taste receptor type 2 - Homo sapiens (Human) - 7 TMS - Membrane / Multi-pass membrane protein

9.A.14.17.3  Taste receptor type 2 member 40 of 315 aas and 7 TMSs, TAS2R40.
  Example: TAS2RX of Latimeria chalumnae (West Indian ocean coelacanth)
  Protein: H3A1F9 - Taste receptor type 2 - Latimeria chalumnae (West Indian ocean coelacanth) - 7 TMS - Membrane / Multi-pass membrane protein

9.A.14.17.4  Taste receptor type 2 of 316 aas and 7 TMSs, TR2
  Example: TR2 of Pelodiscus sinensis (Chinese softshell turtle) (Trionyx sinensis)
  Protein: K7FIA7 - Taste receptor type 2 - Pelodiscus sinensis (Chinese softshell turtle) - 7 TMS - Membrane / Multi-pass membrane protein

9.A.14.17.5  Taste receptor type 2 member 38 (T2R38; bitter taste receptor of 333 aas and 7 TMSs) (Gaida et al. 2016). Activated by the bona fide ligand for T2R38, phenylthiourea (PTU), and by N-acetyl-dodecanoyl homoserine (AHL-12), a quorum sensing molecule of Pseudomonas aeruginosa. The latter is the only known natural ligand for T2R38. In response to PTU or AHL-12, key transcription factors are activated including phosphorylation of the MAP kinases p38 and ERK1/2, and upregulation of NFATc1. Increased expression of the multi-drug resistance protein 1 (ABCB1, TC# 3.A.1.201.1) is also observed, a transporter that shuttles a plethora of drugs, such as chemotherapeutics and antibiotics (Gaida et al. 2016).
  Example: Bitter taste receptor of Homo sapiens
  Protein: TAS2R38 (P59533) - Taste receptor type 2 member 38 - Homo sapiens (Human) - 7 TMS

9.A.14.17.6  Bitter taste receptor, TAS2R46, of 309 aas and 7 TMSs. This receptor may play a role in the perception of bitterness and is gustducin-linked. It may sense the chemical composition of the gastrointestinal content. The activity of this receptor may stimulate alpha gustducin, mediate PLC-beta-2 activation and lead to the gating of TRPM5. In airway epithelial cells, binding of bitter compounds increases the intracellular calcium ion concentration and stimulates ciliary beat frequency. Most taste cells are activated by a limited number of bitter compounds, and individual taste cells can discriminate among bitter stimuli. The structural basis for strychnine activation of TAS2R46 has been determined (Xu et al. 2022).
  Example: TAS2R46 of Homo sapiens
  Protein: TAS2R46 (P59540) - Taste receptor type 2 member 46 - Homo sapiens (Human) - 7 TMS - Membrane / Multi-pass membrane protein

9.A.14.18.1  Cytomegalovirus M78 receptor of 473 aas and 7 TMSs. It's trafficing has been studied (Sharp et al. 2009). This protein is a member of the β-herpesvirus 'UL78 family' of seven transmembrane receptors which are required for efficient cell-cell spread of the virus in tissue culture, and M78 knockout viruses are attenuated for replication in vivo. M78 forms dimers, a property common to several cellular 7TMR. It traffics to the cell surface but is rapidly and constitutively endocytosed. In MCMV-infected cells, the subcellular localization of M78 is modified during the course of infection, which may be related to the incorporation of M78 into the virion envelope during the course of virion maturation (Sharp et al. 2009).
  Example: M78 of murine cytomegalovirus [Animal virus]
  Protein: A8E1J7 - M78 protein - Murid herpesvirus 1 (strain K181) (MuHV-1) - 7 TMS

9.A.14.18.2  pR78 protein of 474 aas and 7 TMSs.
  Example: pR78 of Rat cytomegalovirus [Animal viruses]
  Protein: O92092 - PR78 - Rat cytomegalovirus (strain Maastricht) - 7 TMS

9.A.14.18.3  Envelope protein UL78 of 431 aas and 7 TMSs.
  Example: UL78 of Human cytomegalovirus (strain Toledo) (HHV-5) (Human herpesvirus 5) [Animal viruses]
  Protein: D3YS02 - Envelope protein UL78 - Human cytomegalovirus (strain Toledo) (HHV-5) - 8 TMS

9.A.14.18.4  Envelope protein U78 of 333 aas and 7 TMSs
  Example: UL78 of Saimiriine herpesvirus 4 [Animal viruses]
  Protein: G8XSY3 - Envelope protein UL78 - Saimiriine herpesvirus 4 - 7 TMS

9.A.14.19.1  G-protein receptor, GPR160 of 338 aas and 8 putative TMSs. The expression level of endogenous GPR160 is associated with the pathogenesis of prostate cancer as well as apoptosis and cell cycle arrest (Zhou et al. 2016).
  Example: GPR160 of Homo sapiens
  Protein: GPR160 (Q9UJ42) - Probable G protein-coupled receptor 160 - Homo sapiens (Human) - 8 TMS - Cell membrane / Multi-pass membrane protein

9.A.14.20.1  The Ocular albinism type 1 gene product, OA1, or G-protein coupled receptor 143 (GPR143) of 404 aas and 7 established TMSs (Sone and Orlow 2007). OA1 (GPR143) is a pigment cell-specific intracellular glycoprotein that is mutated in patients with ocular albinism type 1, the most common form of ocular albinism. Its cellular localization appears to be endolysosomal and melanosomal. It is a receptor for tyrosine, L-DOPA and dopamine. Binding of L-DOPA stimulates Ca2+ influx into the cytoplasm, increases secretion of the neurotrophic factor SERPINF1 and relocalizes beta arrestin at the plasma membrane; this ligand-dependent signaling occurs through a G(q)-mediated pathway in melanocytic cells. Its activity is mediated by G proteins which activate the phosphoinositide signaling pathway. It also plays a role as an intracellular G protein-coupled receptor involved in melanosome biogenesis, organization and transport (Palmisano et al. 2008; Giordano et al. 2009).
  Example: OA1 of Homo sapiens
  Protein: GPR143 (P51810) - G protein-coupled receptor 143 - Homo sapiens (Human) - 6 TMS - Melanosome membrane / Multi-pass membrane protein

9.A.14.21.1  The G-protein-coupled bile acid receptor of 330 aas and 7 TMSs, GPCR19. Bile acid-binding induces its internalization, activation of extracellular signal-regulated kinase and intracellular cAMP production. May be involved in the suppression of macrophage functions by bile acids (Maruyama et al. 2002; Kawamata et al. 2003; Häussinger and Kordes 2017).
  Example: GPCR19 of Homo sapiens
  Protein: GPBAR1 (Q8TDU6) - G protein-coupled bile acid receptor 1 - Homo sapiens (Human) - 7 TMS - Cell membrane / Multi-pass membrane protein
  Structures: 7BW0, 7CFM, 7CFN

9.A.14.22.1  Putative G-protein receptor, GPCR, of 505 aas and 7 TMSs.
  Example: GPCR of Phytophthora sojae (Soybean stem and root rot agent) (Phytophthora megasperma f. sp. glycines)
  Protein: G4Z100 - Putative G-protein coupled receptor - Phytophthora sojae (strain P6497) (Soybean stem and root rot agent) - 7 TMS

9.A.14.22.2  Putative G-protein receptor of 600 aas and 7 TMSs, GPR107. It has been proposed to act as a receptor for neuronostatin, a peptide derived from the somatostatin/SST precursor (Yosten et al. 2012). It is also involved in blood sugar regulation through the induction of glucagon in response to low glucose. It is required for intoxication by Pseudomonas aeruginosa exotoxin A and Campylobacter jejuni CDT. It may also contribute to the retrograde transport of bacterial toxins, including cholera toxin, from the trans-Golgi network to the endoplasmic reticulum (Tafesse et al. 2014).
  Example: GPR107 of Homo sapiens
  Protein: GPR107 (Q5VW38) - Protein GPR107 - Homo sapiens (Human) - 7 TMS - Golgi apparatus / Multi-pass membrane protein

9.A.14.22.3  Uncharacterized protein, putative G-protein receptor of 421 aas and 7 TMSs.
  Example: UP of Entamoeba histolytica
  Protein: C4M325 - Hypothetical membrane-spanning protein - Entamoeba histolytica - 7 TMS

9.A.14.22.4  TMEM87A of 555 aas and 7 TMSs. It may be involved in retrograde protein transport from endosomes to the trans-Golgi network (TGN) (Hirata et al. 2015). TMEM87s are eukaryotic transmembrane proteins with two members (TMEM87A and TMEM87B) in humans. TMEM87s have proposed roles in protein transport to and from the Golgi, as mechanosensitive ion channels, and in developmental signaling. TMEM87 disruption has been implicated in cancers and developmental disorders. Hoel et al. 2022 determined a cryo-EM structure of human TMEM87A in lipid nanodiscs. TMEM87A consists of a Golgi-dynamics (GOLD) domain atop a membrane-spanning seven-TMS domain with a large cavity open to solution and the membrane outer leaflet. Structural and functional analyses suggested that TMEM87A may not function as an ion channel or G-protein coupled receptor. They found that TMEM87A shares its characteristic domain arrangement with seven other proteins in humans; three that had been identified as evolutionary related (TMEM87B, GPR107, and GPR108) and four previously unrecognized homologs (GPR180, TMEM145, TMEM181, and WLS). Among these structurally related GOLD domain seven-TMS (GOST) proteins, WLS is best characterized as a membrane trafficking and secretion chaperone for lipidated Wnt signaling proteins. Key structural determinants for WLS function are conserved in TMEM87A. Hoel et al. 2022 proposed that TMEM87A and structurally homologous GOST proteins could serve a common role in trafficking membrane-associated cargo. According to Chakrabarti et al. 2024, touch sensation requires the mechanically gated ion channel ELKIN1. GolpHCat (TMEM87A), a unique voltage-dependent cation channel in the Golgi apparatus, contributes to Golgi-pH maintenance and hippocampus-dependent memory (Kang et al. 2024).
  Example: TMEM87A of Homo sapiens
  Protein: TMEM87A (Q8NBN3) - Golgi-pH regulating cation channel - Homo sapiens (Human) - 7 TMS - Golgi apparatus membrane / Multi-pass membrane protein

9.A.14.22.5  TMEM87B of 555 aas and 7 TMSs. It is the same length and topology with 49% identity to TMEM87A. It may be involved in retrograde transport from endosomes to the trans-Golgi network (TGN) (Hirata et al. 2015).
  Example: TMEM87B of Homo sapiens
  Protein: TMEM87B (Q96K49) - Transmembrane protein 87B - Homo sapiens (Human) - 7 TMS - Golgi apparatus membrane / Multi-pass membrane protein

9.A.14.22.6  GPR108 of 543 aas and 7 TMSs. It may play a role in intracellular immune modulation by activating the NF-kappaB response and attenuating the Toll-like-receptor response. It also plays an essential function in adeno-associated virus (AAV) transduction across multiple serotypes except AAV5. It may play a critical role in mediating the endosomal virus escape or in the AAV virions trafficking from endosomes to the nucleus (Dudek et al. 2020).
  Example: GPR108 of Homo sapiens
  Protein: GPR108 (Q9NPR9) - Protein GPR108 - Homo sapiens (Human) - 7 TMS - Golgi apparatus / Multi-pass membrane protein

9.A.14.23.1  Serpentine receptor, class alpha-6 (α6) of 329 aas and 7 TMSs, Sra-6. Chemoreception is mediated in Caenorhabditis elegans by members of the seven-transmembrane G-protein-coupled receptor class (7TMS GPCRs) of proteins which are of the serpentine type. Sra is part of the Sra superfamily of chemoreceptors. Chemoperception is one of the central senses of soil nematodes like C. elegans which are otherwise 'blind' and 'deaf'.
  Example: Sra of Caenorhabditis elegans
  Protein: sra-6 (Q09208) - Serpentine receptor class alpha-6 - Caenorhabditis elegans - 7 TMS - Membrane / Multi-pass membrane protein

9.A.14.23.2  Serpentine Receptor, class AB (class A-like) of 331 aas and 7 TMSs.
  Example: SraR, class AB of Caenorhabditis elegans
  Protein: NP_001024134 - NP_001024134.1 Serpentine Receptor, class AB (class A-like) - Caenorhabditis elegans - 7 TMS

9.A.14.23.3  Serpentine Receptor, class B (beta) of 350 aas and 7 TMSs.
  Example: Sra-B of Caenorhabditis elegans
  Protein: VAY52132.1 - Serpentine Receptor, class B (beta) - Caenorhabditis elegans - 7 TMS

9.A.14.23.4  Uncharacterized serpentine receptor of 336 aas and 7 TMSs.
  Example: Receptor of Caenorhabditis elegans
  Protein: K11E4.6 (B1Q258) - Uncharacterized protein - Caenorhabditis elegans - 7 TMS

9.A.14.23.5  Serpentine receptor class alpha/beta-14 of 280 aas and 7 TMSs.
  Example: SraA14 of Toxocara canis
  Protein: KHN86985.1 - Serpentine receptor class alpha/beta-14 - Toxocara canis - 7 TMS

9.A.14.23.6  Uncharacterized protein of 334 aas and 7 TMSs.
  Example: UP of Ancylostoma ceylanicum
  Protein: EYB80988 - EYB80988.1 hypothetical protein Y032_0395g648 - Ancylostoma ceylanicum - 7 TMS

9.A.14.23.7  Uncharacterized protein of 575 aas and 7 TMSs.
  Example: UP of Caenorhabditis elegans
  Protein: E88651 - protein B0212.2 [imported] - Caenorhabditis elegans - Caenorhabditis elegans - 7 TMS

9.A.14.23.8  Serpentine receptor class alpha-9, Sra-9, of 331 aas and 7 TMSs. It belongs to a chemosensory gene family, the serpentine receptor class ab (srab), which exists with 25 members in C. elegans and 14 members in C. briggsae (Chen et al. 2005). Sra-9 and Nlp-26 are required for polarized epidermal growth factor (EGF) secretion (Mereu et al. 2020).
  Example: Sra-9 of Caenorhabditis elegans
  Protein: sra-9 (Q09212) - Serpentine receptor class alpha-9 - Caenorhabditis elegans - 7 TMS - Membrane / Multi-pass membrane protein

9.A.14.24.1  Serpentine receptor class r-10, Odr10, of 339 aas and 7 TMSs. It is an odorant receptor which affects chemotaxis to the volatile odorant diacetyl (Sengupta et al. 1996). It specifies AWA neuronal cell fate via the odr-7 pathway (Sagasti et al. 1999).
  Example: Odr10 of Caenorhabditis elegans
  Protein: odr-10 (Q18807) - Serpentine receptor class r-10 - Caenorhabditis elegans - 7 TMS - Cell projection / Multi-pass membrane protein

9.A.14.24.2  Chemoreceptor of 349 aas and 7 TMSs.
  Example: Chemoreceptor of Ancylostoma ceylanicum
  Protein: EPB76012.1 - 7TM chemoreceptor - Ancylostoma ceylanicum - 7 TMS

9.A.14.24.3  G protein-coupled receptor of 463 aas and 7 TMSs.
  Example: GPCR of Pristionchus pacificus
  Protein: PDM78635.1 - G protein-coupled receptor - Pristionchus pacificus - 6 TMS

9.A.14.24.4  Chemoreceptor of 386 aas and 7 TMSs.
  Example: Chemoreceptor of Ancylostoma duodenale
  Protein: KIH46706.1 - 7TM chemoreceptor - Ancylostoma duodenale - 7 TMS

9.A.14.24.5  Uncharacterized protein of 547 aas and 7 TMSs.
  Example: UP of Diploscapter pachys
  Protein: PAV73249.1 - hypothetical protein WR25_14332 isoform A - Diploscapter pachys - 7 TMS

9.A.14.24.6  GPCR, serpentine receptor class j (Srj) family-containing protein of 333 aas and 7 TMSs.
  Example: GPCR of Strongyloides ratti
  Protein: XP_024504103.1 - 7TM GPCR, serpentine receptor class j (Srj) family-containing protein - Strongyloides ratti - 7 TMS

9.A.14.24.7  Str-19 of 344 aas and 7 TMSs.
  Example: Str-19 of Bursaphelenchus xylophilus (pine wood nematode)
  Protein: QIJ32626.1 - str-19 - Bursaphelenchus xylophilus - 7 TMS

9.A.14.25.1  Uncharacterized protein of 237 aas and 7 TMSs
  Example: UP of Candidatus Prometheoarchaeum syntrophicum
  Protein: WP_147661947.1 - hypothetical protein - Candidatus Prometheoarchaeum syntrophicum - 7 TMS

9.A.14.25.2  Uncharacterized protein of 239 aas and 7 TMSs.
  Example: UP of Candidatus Lokiarchaeota archaeon (sediment metagenome)
  Protein: TFF63610.1 - hypothetical protein EU521_00965 - Candidatus Lokiarchaeota archaeon - 7 TMS

9.A.14.25.3  Uncharacterized protein of 247 aas and 7 TMSs.
  Example: UP of Candidatus Heimdallarchaeota archaeon (marine sediment metagenome)
  Protein: NHJ04067.1 - hypothetical protein EAX90_04540 - Candidatus Heimdallarchaeota archaeon - 7 TMS

9.A.14.26.1  Integral membrane protein, GPR180, of 698 aas and 8 probable TMSs with one at the N-terminus and 7 at the C-terminus. This C-terminal domain is homologous to other proteins in this family. This G-protein-coupled receptor modulates gametogenesis via the PKG-mediated signaling cascade in Plasmodium berghei (Wang et al. 2022). Functional conservation of GPR180s in other Plasmodium spp. has been demonstrated (Wang et al. 2022).
  Example: GPR180 of Plasmodium falciparum
  Protein: GPR180 (Q8I5S0) - Integral membrane protein GPR180, putative - Plasmodium falciparum (isolate 3D7) - 6 TMS - Membrane / Multi-pass membrane protein

9.A.14.26.2  Tmem145 of 843 aas and 8 TMSs in a 1 (N-terminal) + 7 (C-terminal) TMS arrangement. Although this protein resembles that with TC# 9.B.14.8.1, only the C-terminal membrane domain is similar.
  Example: Tmem145 of Symbiodinium natans
  Protein: CAE7538749.1 - Tmem145 - Symbiodinium natans - 8 TMS

9.A.14.26.3  Integral membrane protein, GPR180-like, of 422 aas and 8 TMSs, one N-terminal, and 7 C-terminal.
  Example: GPR180 of Amphimedon queenslandica
  Protein: XP_019864220.1 - PREDICTED: integral membrane protein GPR180-like - Amphimedon queenslandica - 7 TMS

9.A.14.26.4  TMEM145 of 493 aas and 7 TMSs. It is a G-protein-coupled receptor (Hoel et al. 2022).
  Example: TMEM145 of Homo sapiens
  Protein: TMEM145 (Q8NBT3) - Transmembrane protein 145 - Homo sapiens (Human) - 7 TMS - Membrane / Multi-pass membrane protein